Ubiquinone biosynthesis in Brucella abortus (strain 2308)

Class: Cofactor biosynthesis

Member: Ubiquinone/menaquinone biosynthesis C-methyltransferase UbiE, gene ubiE (BAB2_1026), UniProt Q2YJM4, EC 2.1.1.163, 2.1.1.201
  a 2-demethylmenaquinol + S-adenosyl-L-methionine = a menaquinol + S-adenosyl-L-homocysteine + H(+) [RHEA:42640]
  a 2-methoxy-6-(all-trans-polyprenyl)benzene-1,4-diol + S-adenosyl-L-methionine = a 5-methoxy-2-methyl-3-(all-trans-polyprenyl)benzene-1,4-diol + S-adenosyl-L-homocysteine + H(+) [RHEA:28286]
  Evidence for the pathway: by sequence model
Member: Ubiquinone biosynthesis O-methyltransferase, gene ubiG (BAB1_1875), UniProt Q2YLN5, EC 2.1.1.222, 2.1.1.64
  a 3-demethylubiquinol + S-adenosyl-L-methionine = a ubiquinol + S-adenosyl-L-homocysteine + H(+) [RHEA:44380]
  a 3-(all-trans-polyprenyl)benzene-1,2-diol + S-adenosyl-L-methionine = a 2-methoxy-6-(all-trans-polyprenyl)phenol + S-adenosyl-L-homocysteine + H(+) [RHEA:31411]
  Evidence for the pathway: by sequence model
